Pparg
Organism: Mus musculus
Protein name: Peroxisome proliferator-activated receptor gamma

Ligands in cell-cell communication lists:
1. 15-Deoxy-d-12,14-PGJ2: listed by MEBOCOST; metabolite nuclear receptor; PMID 20615454
2. DHEAS (made or released through Sult1a1): listed by CellChatDB v2; DHEAS signalling; non-protein signaling
3. DHEAS (made or released through Sult1e1): listed by CellChatDB v2; DHEAS signalling; non-protein signaling
4. DHEAS (made or released through Sult2a1): listed by CellChatDB v2; DHEAS signalling; non-protein signaling
5. Dehydroepiandrosterone sulfate: listed by MEBOCOST; metabolite nuclear receptor
6. Hsp90b1 (Endoplasmin): listed by CellTalkDB; PMID 30128052
7. Linoleic acid: listed by MEBOCOST; metabolite nuclear receptor
8. Phytanic acid: listed by MEBOCOST; metabolite nuclear receptor; PMID 11923221
9. Rb1 (Retinoblastoma-associated protein): listed by Ding 2016